brigatinib
Type: synthetic organic, approved drug

Targets:
ALK receptor tyrosine kinase [ALK] (inhibitor, inhibition; pKi 10.1; human; PMID 21502504)
ALK receptor tyrosine kinase [ALK] (inhibitor, inhibition; pIC50 9.2-9.4; human; PMID 21502504, 27144831)
epidermal growth factor receptor [EGFR] (inhibitor, inhibition; pIC50 6.9; human; PMID 21502504)
Insulin-like growth factor I receptor [IGF1R] (inhibitor, inhibition; pIC50 7.6; human; PMID 27144831)
Insulin receptor [INSR] (inhibitor, inhibition; pIC50 6.7; human; PMID 27144831)